Possible Homo sapiens genes, matched automatically to the figure's text: GNAT3, MAPK14, MAPK8, MAPK11, MAPK9, GNAT1, GNAT2, GNAZ, MAPK13, MAPK1, MAPK3, PRKACB, PRKACG, GNAO1, MAPK12, SRC, PRKACA, MAPK10, GNAI3, PRKAR1A, GNAI2, PRKAR1B, PRKAR2A, PRKAR2B, GNAI1

Caption: Proposed signaling pathway of epinephrine’s action on the Na+/K+ ATPase.
Paper: Epinephrine modulates Na+/K+ ATPase activity in Caco-2 cells via Src, p38MAPK, ERK and PGE2. Layla El Moussawi, et al. PLoS One. 2018;13(2):e0193139. PMC5821373, Fig 8
Pathway figure: Epinephrine action on the Sodium/Potassium ATPase
